SUPT16H (Homo sapiens): relations recorded in PhosphoSitePlus

SUPT16H has its phosphorylation controlled by AURKB [PMID 22267324].